Regulon: IscR regulon
Organism: Pseudomonas mendocina ymp
Source: RegPrecise 3
Regulator type: Transcription factor
Regulation mode: activator (repressor)
Size: 9 genes in 2 operons
Method: comparative genomics reconstruction; positions are relative to the first gene's start codon
Biological process: Iron-sulfur cluster biogenesis
Effector: Iron-sulfur cluster redox state
Regulator family: Rrf2
Regulator locus tag: Pmen_3512
Regulog: IscR - Pseudomonadaceae

Regulated operons:
Operon erpA
  Site: ATAGTTGACCAATTTTCTCGGGCAA at -77 (score 7.3)
  erpA (Pmen_3930): ErpA, essential respiratory protein A / probable iron binding protein from the HesB_IscA_SufA family
Operon iscR-iscS-iscU-iscA-hscB-hscA-fdx-yfhJ
  Site: ATAGTTGACTTAAATACTCGGGAAT at -64 (score 7)
  iscR (Pmen_3512): Iron-sulfur cluster regulator IscR
  iscS (Pmen_3511): Cysteine desulfurase (EC 2.8.1.7), IscS subfamily
  iscU (Pmen_3510): Iron-sulfur cluster assembly scaffold protein IscU
  iscA (Pmen_3509): Iron binding protein IscA for iron-sulfur cluster assembly
  hscB (Pmen_3508): Chaperone protein HscB
  hscA (Pmen_3507): Chaperone protein HscA
  fdx (Pmen_3506): ferredoxin, 2Fe-2S type, ISC system
  yfhJ (Pmen_3505): putative Fe-S cluster assembly protein
